Glycerophospholipid metabolism in Lactobacillus acidophilus (strain ATCC 700396 / NCK56 / N2 / NCFM)

Class: Membrane lipid metabolism

Member: Glycerol-3-phosphate dehydrogenase [NAD(P)+], gene gpsA (LBA0678), UniProt Q5FL70, EC 1.1.1.94
  dihydroxyacetone phosphate + NADH + H(+) => sn-glycerol 3-phosphate + NAD(+) [RHEA:11092]
  dihydroxyacetone phosphate + NADPH + H(+) => sn-glycerol 3-phosphate + NADP(+) [RHEA:11096]
  Location: Cytoplasm
  Function: Catalyzes the reduction of the glycolytic intermediate dihydroxyacetone phosphate (DHAP) to sn-glycerol 3-phosphate (G3P), the key precursor for phospholipid synthesis.
  Evidence for the pathway: by sequence model
